Butylated Hydroxytoluene
organism not stated, Comparative Toxicogenomics Database, MeSH D002084

Effects on cell and tissue processes:
- Butylated Hydroxytoluene inhibits the reaction [[Fatty Acids, Unsaturated co-treated with Choline deficiency] results in increased membrane lipid catabolic process] (PMID 3554467)
- Butylated Hydroxytoluene inhibits the reaction [Glutathione results in increased membrane lipid catabolic process] (PMID 8094645)
- Butylated Hydroxytoluene inhibits the reaction [[Methapyrilene co-treated with Choline deficiency] results in increased membrane lipid catabolic process] (PMID 3554467)
- Butylated Hydroxytoluene results in decreased membrane lipid catabolic process (PMID 15387440)
